Methabenzthiazuron
KEGG compound C10909

Properties
Formula: C10H11N3OS
Exact mass: 221.0623
Mol weight: 221.2788

Classification
Pesticides > Pesticides > Herbicides > Urea herbicides

Cross-references
CAS: 18691-97-9
PubChem: 13092
ChEBI: 6803
NIKKAJI: J2.750B
